OptFlux repository model iMZ1055: genome-scale metabolic model of an organism that the file does not name

The model has 1298 reactions, 993 metabolites and 1055 genes. Metabolites by compartment: cytoplasm 803, extracellular 190.

Subsystems (reactions, genes):
- Amino acid metabolism: 257, 263
- Transporting system: 197, 244
- Exchange reaction: 186, 0
- Carbohydrate metabolism: 183, 215
- Metabolism of cofactors and vitamins: 156, 130
- Nucleotide metabolism: 143, 78
- Lipid metabolism: 78, 84
- Other metabolic function: 56, 39
- Energy metabolism: 23, 47
- Glycan biosynthesis and metabolism: 19, 16

Biomass reaction biomass: 0.259158 L-Alanine + 0.01567 NAD+ + 56.82 H2O + 0.14372 L-Aspartate + 56.8905 ATP + 0.25287 L-Glutamine + 0.00452 AMP + 0.14372 L-Asparagine + 0.25287 L-Glutamate + 0.00091 NADP+ + 0.0002 NADPH + 0.18095 L-Threonine + 0.20994 L-Serine + 0.39629 Glycine + 0.05504 L-Cysteine + 0.11005 L-Methionine + 0.26204 L-Isoleucine + 0.29797 L-Valine + 0.33635 L-Leucine + 0.31373 L-Lysine + 0.18744 L-Arginine + 0.15603 L-Proline + 0.07935 L-Histidine + 0.05277 L-Tryptophan + 0.17083 L-Phenylalanine + 0.10761 L-Tyrosine + 0.05183 UTP + 0.07836 GTP + 0.00023 Menaquinol 8 + 0.12347 Peptidoglycan subunit + 0.0493 CTP + 0.00099 CMP + 0.00439 glycerol teichoic acid (n=45), unlinked, unsubstituted + 0.00284 glycerol teichoic acid (n=45), unlinked, D-ala substituted + 0.0022 glycerol teichoic acid (n=45), unlinked, glucose substituted + 0.00378 minor teichoic acid (acetylgalactosamine glucose phosphate, n=30) + 4.4e-07 lipoteichoic acid (n=24), linked, glucose substituted + 3.9e-07 lipoteichoic acid (n=24), linked, N-acetyl-D-glucosamine + 1.2e-06 lipoteichoic acid (n=24), linked, D-alanine substituted + 9.4e-07 lipoteichoic acid (n=24), linked, unsubstituted + 0.00022 1,2-Diacyl-sn-glycerol + 0.00061 Phosphatidylglycerol + 1e-05 Cardiolipin + 2e-05 Phosphatidylserine + 0.00023 Phosphatidylethanolamine + 0.00036 10-Formyltetrahydrofolate + 0.00336 Fe3+ + 0.00019 GDP + 0.00051 GMP + 0.01443 dATP + 0.00923 dGTP + 0.00025 CDP + 0.00923 dCTP + 0.01443 dTTP + 0.3886 Potassium + 0.0992 Magnesium + 0.0312 Calcium => 56.82 H+ + 0.28628 Diphosphate + 56.82 ADP + 56.8058 Orthophosphate